licarin B
Mus musculus, Comparative Toxicogenomics Database, MeSH C119225

Effects on cell and tissue processes:
- licarin B inhibits the reaction [Lipopolysaccharides results in increased nitric oxide biosynthetic process], in Macrophages, Cell Line, Transformed, Cell Line, Tumor (PMID 23994084)
